(Z)-dehydrocyclopeptine (cpd31815) in ModelSEED biochemistry

formula C17H14N2O2, charge 0, mass 278.31; SMILES CN1C(=O)c2ccccc2NC(=O)/C1=C/c1ccccc1; InChIKey FYVKHLSOIIPVEH-PTNGSMBKSA-N

Synonyms: 3,10-dehydrocyclopeptine; dehydrocyclopeptin; dehydrocyclopeptine

MetaCyc CPD-18295

Formed in:
- O2 + 2-Oxoglutarate + (3S)-3-benzyl-4-methyl-3,4-dihydro-1H-1,4-benzodiazepine-2,5-dione => H2O + CO2 + Succinate + (Z)-dehydrocyclopeptine (rxn46034)
Consumed in:
- O2 + 2-Oxoglutarate + (Z)-dehydrocyclopeptine => CO2 + Succinate + (-)-cyclopenin (rxn43415)